GABA metabolic pathway (top) and overview of approaches toward patient identification and treatment (bottom)
Longitudinal metabolomics in dried bloodspots yields profiles informing newborn screening for succinic semialdehyde dehydrogenase deficiency. Madalyn Brown, et al. JIMD Rep. 2020 May;53(1):29-38. PMC7203655, F1

The GABA metabolic pathway (top) and overview of approaches toward patient identification and treatment (bottom). Metabolites elevated in patients with succinic semialdehyde dehydrogenase (SSADH) deficiency (SSADHD) include GABA, SSA (succinic semialdehyde), and GHB (γ‐hydroxybutyric acid); conversely, glutamine (gln) appears decreased. For the diagram, green indicates procedures or measures either achieved (solid line) or partially achieved/in progress (broken line). A tier 1 (tier 2 = confirmation of initial screen) bloodspot assay that is amenable to current NBS platforms is currently required (red). Additional abbreviations: GLNase, glutaminase; GAD, glutamic acid decarboxylase; GABA‐T, GABA‐transaminase (also referred to as ABAT, or aminobutyrate aminotransferase); SSADH, succinic semialdehyde dehydrogenase; AKR7a2, aldo‐keto reductase 7a2. VGB (vigabatrin; γ‐vinylGABA; Sabril) represents an irreversible inhibitor of GABA‐T
